A pathway curated in 195 organisms.

- E-beta-caryophyllene synthase (EC 4.2.3.57), 1 protein: (2E,6E)-farnesyl diphosphate = (-)-(E)-beta-caryophyllene + diphosphate
- Cytochrome P450 Tp4149, 1 protein
- Cytochrome P450 Tp9025, 1 protein
- Salviol synthase (EC 1.14.14.62), 1 protein: ferruginol + reduced [NADPH--hemoprotein reductase] + O2 = salviol + oxidized [NADPH--hemoprotein reductase] + H2O + H(+)
- Sabinene synthase 1, chloroplastic (EC 4.2.3.-, 4.2.3.15), 1 protein: (2E)-geranyl diphosphate = sabinene + diphosphate; (2E)-geranyl diphosphate = beta-myrcene + diphosphate
- Cineole synthase 1, chloroplastic (EC 4.2.3.108, 4.2.3.-, 4.2.3.111, 4.2.3.15), 1 protein: (2E)-geranyl diphosphate + H2O = 1,8-cineole + diphosphate; (2E)-geranyl diphosphate = alpha-pinene + diphosphate; (2E)-geranyl diphosphate = beta-pinene + diphosphate; (2E)-geranyl diphosphate + H2O = (S)-alpha-terpineol + diphosphate; (2E)-geranyl diphosphate = beta-myrcene + diphosphate; (2E)-geranyl diphosphate = sabinene + diphosphate
- Ferruginol synthase 1 (EC 1.14.14.175, 1.14.14.-, 1.14.14.60), 1 protein: abieta-8,11,13-triene + reduced [NADPH--hemoprotein reductase] + O2 = ferruginol + oxidized [NADPH--hemoprotein reductase] + H2O + H(+); ferruginol + reduced [NADPH--hemoprotein reductase] + O2 = 11-hydroxyferruginol + oxidized [NADPH--hemoprotein reductase] + H2O + H(+); miltiradiene + 2 reduced [NADPH--hemoprotein reductase] + 2 O2 = 11-oxomiltiradiene + 2 oxidized [NADPH--hemoprotein reductase] + 3 H2O + 2 H(+)
- Copalyl diphosphate synthase CPS1, chloroplastic (EC 5.5.1.12), 1 protein: (2E,6E,10E)-geranylgeranyl diphosphate = (+)-copalyl diphosphate
- Ent-8-alpha-hydroxylabd-13-en-15-yl diphosphate synthase CPS4, chloroplastic (EC 4.2.1.173), 1 protein: ent-8alpha-hydroxylabd-13-en-15-yl diphosphate = (2E,6E,10E)-geranylgeranyl diphosphate + H2O
- Sugiol synthase (EC 1.14.14.65, 1.14.14.60), 1 protein: ferruginol + 2 reduced [NADPH--hemoprotein reductase] + 2 O2 = sugiol + 2 oxidized [NADPH--hemoprotein reductase] + 3 H2O + 2 H(+); ferruginol + reduced [NADPH--hemoprotein reductase] + O2 = 11-hydroxyferruginol + oxidized [NADPH--hemoprotein reductase] + H2O + H(+); 11-hydroxyferruginol + 2 reduced [NADPH--hemoprotein reductase] + 2 O2 = 11-hydroxysugiol + 2 oxidized [NADPH--hemoprotein reductase] + 3 H2O + 2 H(+)
- 11-hydroxysugiol 20-monooxygenase (EC 1.14.14.67), 1 protein: 11-hydroxysugiol + reduced [NADPH--hemoprotein reductase] + O2 = 11,20-dihydroxysugiol + oxidized [NADPH--hemoprotein reductase] + H2O + H(+); 11-hydroxyferruginol + reduced [NADPH--hemoprotein reductase] + O2 = 11,20-dihydroxyferruginol + oxidized [NADPH--hemoprotein reductase] + H2O + H(+)
- Ent-13-epi-manoyl oxide synthase KSL2, chloroplastic (EC 4.2.3.186), 1 protein: ent-8alpha-hydroxylabd-13-en-15-yl diphosphate = ent-13-epi-manoyl oxide + diphosphate
- (-)-5-epieremophilene synthase STPS1 (EC 4.2.3.199), 1 protein: (2E,6E)-farnesyl diphosphate = (-)-5-epi-eremophilene + diphosphate
- (-)-5-epieremophilene synthase STPS2 (EC 4.2.3.199), 1 protein: (2E,6E)-farnesyl diphosphate = (-)-5-epi-eremophilene + diphosphate
- (-)-5-epieremophilene synthase STPS3 (EC 4.2.3.199), 1 protein: (2E,6E)-farnesyl diphosphate = (-)-5-epi-eremophilene + diphosphate
- Alpha-copaene synthase (EC 4.2.3.133, 4.2.3.104, 4.2.3.125), 1 protein: (2E,6E)-farnesyl diphosphate = alpha-copaene + diphosphate; (2E,6E)-farnesyl diphosphate = alpha-muurolene + diphosphate; (2E,6E)-farnesyl diphosphate = alpha-humulene + diphosphate
- Germacrene A acid 8-beta-hydroxylase (EC 1.14.14.168), 1 protein: germacra-1(10),4,11(13)-trien-12-oate + reduced [NADPH--hemoprotein reductase] + O2 = 8beta-hydroxygermacra-1(10),4,11(13)-trien-12-oate + oxidized [NADPH--hemoprotein reductase] + H2O + H(+)
- Eupatolide synthase (EC 1.14.14.169), 1 protein: 8beta-hydroxygermacra-1(10),4,11(13)-trien-12-oate + reduced [NADPH--hemoprotein reductase] + O2 = eupatolide + oxidized [NADPH--hemoprotein reductase] + 2 H2O
- Germacrene A synthase 1 (EC 4.2.3.23), 1 protein: (2E,6E)-farnesyl diphosphate = (+)-(R)-germacrene A + diphosphate
- Germacrene A synthase 2 (EC 4.2.3.23), 1 protein: (2E,6E)-farnesyl diphosphate = (+)-(R)-germacrene A + diphosphate
- Germacrene A acid 8-beta-hydroxylase (EC 1.14.14.168, 1.14.14.170), 1 protein: germacra-1(10),4,11(13)-trien-12-oate + reduced [NADPH--hemoprotein reductase] + O2 = 8beta-hydroxygermacra-1(10),4,11(13)-trien-12-oate + oxidized [NADPH--hemoprotein reductase] + H2O + H(+); germacra-1(10),4,11(13)-trien-12-oate + reduced [NADPH--hemoprotein reductase] + O2 = 8-epi-inunolide + oxidized [NADPH--hemoprotein reductase] + 2 H2O; germacra-1(10),4,11(13)-trien-12-oate + reduced [NADPH--hemoprotein reductase] + O2 = 8alpha-hydroxygermacra-1(10),4,11(13)-trien-12-oate + oxidized [NADPH--hemoprotein reductase] + H2O + H(+)
- 10-epi-juneol synthase (EC 4.2.3.172, 4.2.3.173), 1 protein: (2E,6E)-farnesyl diphosphate + H2O = 10-epi-juneol + diphosphate; (2E,6E)-farnesyl diphosphate + H2O = tau-cadinol + diphosphate
- Tau-cadinol synthase (EC 4.2.3.173, 4.2.3.92), 1 protein: (2E,6E)-farnesyl diphosphate + H2O = tau-cadinol + diphosphate; (2E,6E)-farnesyl diphosphate = (+)-gamma-cadinene + diphosphate
- Beta-caryophyllene synthase (EC 4.2.3.57), 1 protein: (2E,6E)-farnesyl diphosphate = (-)-(E)-beta-caryophyllene + diphosphate
- Germacrene D synthase (EC 4.2.3.75, 4.2.3.100), 1 protein: (2E,6E)-farnesyl diphosphate = (-)-germacrene D + diphosphate; (2E,6E)-farnesyl diphosphate = bicyclogermacrene + diphosphate
- Sesquiterpene synthase Cad (EC 4.2.3.-), 1 protein: (2E,6E)-farnesyl diphosphate = beta-cadinene + diphosphate
- Preasperterpenoid A synthase PvPS (EC 4.2.3.-, 2.5.1.29, 2.5.1.81), 1 protein: isopentenyl diphosphate + (2E,6E)-farnesyl diphosphate = (2E,6E,10E)-geranylgeranyl diphosphate + diphosphate; isopentenyl diphosphate + (2E,6E,10E)-geranylgeranyl diphosphate = (2E,6E,10E,14E)-geranylfarnesyl diphosphate + diphosphate; (2E,6E,10E,14E)-geranylfarnesyl diphosphate = preasperterpenoid A + diphosphate
- Dioxygenase cdmA (EC 1.14.11.-), 1 protein: chrodrimanin C + 2-oxoglutarate + O2 = verruculide A + succinate + CO2 + H2O; chrodrimanin H + 2-oxoglutarate + O2 = chrodrimanin E + succinate + CO2 + H2O
- Acetyltransferase cdmC (EC 2.3.1.-), 1 protein: chrodrimanin A + acetyl-CoA = chrodrimanin B + CoA
- Dioxygenase cdmD (EC 1.14.11.-), 1 protein: verruculide A + 2-oxoglutarate + O2 = chrodrimanin T + succinate + CO2; chrodrimanin E + 2-oxoglutarate + O2 = chrodrimanin A + succinate + CO2
- 6-hydroxymellein synthase cdmE (EC 2.3.1.-), 1 protein: 5 malonyl-CoA + AH2 + 5 H(+) = 6-hydroxymellein + A + 5 CO2 + 5 CoA + H2O
- Short-chain dehydrogenase/reductase cdmF (EC 1.1.1.-), 1 protein: 3-hydroxypentacecilide A + A = chrodrimanin C + AH2; chrodrimanin F + A = chrodrimanin H + AH2
- Terpene cyclase cdmG (EC 4.2.3.-), 1 protein: verruculide C epoxide = 3-hydroxypentacecilide A
- 6-hydroxymellein 5-farnesyltransferase cdmH (EC 2.5.1.-), 1 protein: 6-hydroxymellein + (2E,6E)-farnesyl diphosphate = verruculide C + diphosphate
- FAD-dependent monooxygenase cdmI (EC 1.-.-.-), 1 protein: verruculide C + AH2 + O2 = verruculide C epoxide + A + H2O
- Cytochrome P450 monooxygenase cdmJ (EC 1.-.-.-), 1 protein: 3-hydroxypentacecilide A + NADPH + O2 + H(+) = chrodrimanin F + NADP(+) + H2O; chrodrimanin C + NADPH + O2 + H(+) = chrodrimanin H + NADP(+) + H2O; verruculide A + NADPH + O2 + H(+) = chrodrimanin E + NADP(+) + H2O; chrodrimanin T + NADPH + O2 + H(+) = chrodrimanin A + NADP(+) + H2O
- (2Z,6E)-hedycaryol synthase (EC 4.2.3.187), 1 protein: (2E,6E)-farnesyl diphosphate + H2O = (2Z,6E)-hedycaryol + diphosphate
- (+)-corvol ether B synthase/(+)-corvol ether A synthase ((2E,6E)-farnesyl diphosphate cyclizing) (EC 4.2.3.163, 4.2.3.171), 1 protein: (2E,6E)-farnesyl diphosphate + H2O = (+)-corvol ether B + diphosphate; (2E,6E)-farnesyl diphosphate + H2O = (+)-corvol ether A + diphosphate
- 1,8-cineol synthase, chloroplastic (EC 4.2.3.108, 4.2.3.106, 4.2.3.-, 4.2.3.111, 4.2.3.15), 1 protein: (2E)-geranyl diphosphate + H2O = 1,8-cineole + diphosphate; (2E)-geranyl diphosphate = limonene + diphosphate; (2E)-geranyl diphosphate = sabinene + diphosphate; (2E)-geranyl diphosphate = (E)-beta-ocimene + diphosphate; (2E)-geranyl diphosphate = beta-myrcene + diphosphate; (2E)-geranyl diphosphate = alpha-pinene + diphosphate; (2E)-geranyl diphosphate + H2O = (S)-alpha-terpineol + diphosphate
- Cytochrome P450 monooxygenase claO (EC 1.-.-.-), 1 protein
- Cytochrome P450 monooxygenase claP (EC 1.-.-.-), 1 protein
- Cytochrome P450 monooxygenase claQ (EC 1.-.-.-), 1 protein
- Cytochrome P450 monooxygenase claR (EC 1.-.-.-), 1 protein: (2E)-geranylhydroquinone + reduced [NADPH--hemoprotein reductase] + O2 = wigandol + oxidized [NADPH--hemoprotein reductase] + 2 H2O + H(+)
- UbiA prenyltransferase claS (EC 2.5.1.-), 1 protein: hydroquinone + (2E)-geranyl diphosphate = (2E)-geranylhydroquinone + diphosphate
- Cytochrome P450 monooxygenase claT (EC 1.-.-.-), 1 protein: wigandol + 4 reduced [NADPH--hemoprotein reductase] + 4 O2 = arnebinol A + 4 oxidized [NADPH--hemoprotein reductase] + 6 H2O + 4 H(+); arnebinol A + reduced [NADPH--hemoprotein reductase] + O2 = clavilactone A + oxidized [NADPH--hemoprotein reductase] + H2O + H(+); (2E)-geranylhydroquinone + reduced [NADPH--hemoprotein reductase] + O2 = isoalliodorol + oxidized [NADPH--hemoprotein reductase] + H2O + H(+)
- Cytochrome P450 monooxygenase claU (EC 1.-.-.-), 1 protein
- Probable transcription factor claV, 1 protein
- Cytochrome P450 monooxygenase claW (EC 1.-.-.-), 1 protein
- Copal-8-ol diphosphate hydratase TPSSA3, chloroplastic (EC 4.2.1.133), 1 protein: (2E,6E,10E)-geranylgeranyl diphosphate + H2O = 8-hydroxycopalyl diphosphate
- Copal-8-ol diphosphate hydratase TPSSA9, chloroplastic (EC 4.2.1.133), 1 protein: (2E,6E,10E)-geranylgeranyl diphosphate + H2O = 8-hydroxycopalyl diphosphate
- Sclareol synthase, chloroplastic (EC 4.2.3.141), 1 protein: 8-hydroxycopalyl diphosphate + H2O = sclareol + diphosphate
- Diterpene synthase 3, chloroplastic, 1 protein
- Triacetic acid lactone synthase cle1 (EC 2.3.1.-), 1 protein
- Cytochrome P450 monooxygenase cle2 (EC 1.-.-.-), 1 protein
- FAD-dependent monooxygenase cle3 (EC 1.-.-.-), 1 protein
- Cytochrome P450 monooxygenase cle4 (EC 1.-.-.-), 1 protein
- Polyprenyl transferase cle5 (EC 2.5.1.-), 1 protein
- Geranylgeranyl pyrophosphate synthase cle6 (EC 2.5.1.-, 2.5.1.1, 2.5.1.29, 2.5.1.10), 1 protein: isopentenyl diphosphate + dimethylallyl diphosphate = (2E)-geranyl diphosphate + diphosphate; isopentenyl diphosphate + (2E)-geranyl diphosphate = (2E,6E)-farnesyl diphosphate + diphosphate; isopentenyl diphosphate + (2E,6E)-farnesyl diphosphate = (2E,6E,10E)-geranylgeranyl diphosphate + diphosphate
- Terpene cyclase cle7 (EC 4.2.3.-), 1 protein
- Sesquiterpene synthase Cop (EC 4.2.3.133), 1 protein: (2E,6E)-farnesyl diphosphate = alpha-copaene + diphosphate
- Cytochrome P450 71D182 (EC 1.14.14.-), 1 protein
- Gamma-terpinene synthase 1 (EC 4.2.3.114, 4.2.3.115), 1 protein: (2E)-geranyl diphosphate = gamma-terpinene + diphosphate; (2E)-geranyl diphosphate = alpha-terpinene + diphosphate
- Putative terpene synthase 2, chloroplastic (EC 4.2.3.-), 1 protein
- Putative terpene synthase 3, chloroplastic (EC 4.2.3.-), 1 protein
- Sabinene hydrate synthase, chloroplastic (EC 4.2.3.11), 1 protein: (2E)-geranyl diphosphate + H2O = sabinene hydrate + diphosphate
- (E)-sabinene hydrate synthase, chloroplastic (EC 4.2.3.11), 1 protein: (2E)-geranyl diphosphate + H2O = sabinene hydrate + diphosphate
- Ent-copalyl diphosphate synthase 2 (EC 5.5.1.13), 1 protein: (2E,6E,10E)-geranylgeranyl diphosphate = ent-copalyl diphosphate
- Ent-copalyl diphosphate synthase 3 (EC 5.5.1.13), 1 protein: (2E,6E,10E)-geranylgeranyl diphosphate = ent-copalyl diphosphate
- Ent-kaurene synthase-like 1 (EC 4.2.3.-), 1 protein
- Ent-atiserene synthase KSL1, chloroplastic (EC 4.2.3.185), 1 protein: ent-copalyl diphosphate = ent-atiserene + diphosphate
- Miltiradiene synthase KSL2, chloroplastic (EC 4.2.3.131), 1 protein: (+)-copalyl diphosphate = miltiradiene + diphosphate
- Copalyl diphosphate synthase 1, chloroplastic (EC 5.5.1.12), 1 protein: (2E,6E,10E)-geranylgeranyl diphosphate = (+)-copalyl diphosphate
- Ent-copalyl diphosphate synthase 4 (EC 5.5.1.13), 1 protein: (2E,6E,10E)-geranylgeranyl diphosphate = ent-copalyl diphosphate
- Ent-copalyl diphosphate synthase 5 (EC 5.5.1.13), 1 protein: (2E,6E,10E)-geranylgeranyl diphosphate = ent-copalyl diphosphate
- Ferruginol synthase (EC 1.14.14.175), 1 protein: abieta-8,11,13-triene + reduced [NADPH--hemoprotein reductase] + O2 = ferruginol + oxidized [NADPH--hemoprotein reductase] + H2O + H(+)
- Kaurene synthase like 2, chloroplastic (EC 4.2.3.-), 1 protein
- Nezukol synthase KSL3 (EC 4.2.3.183, 4.2.3.131), 1 protein: (+)-copalyl diphosphate = miltiradiene + diphosphate; (+)-copalyl diphosphate + H2O = nezukol + diphosphate
- Ent-atiserene synthase KSL4, chloroplastic (EC 4.2.3.185), 1 protein: ent-copalyl diphosphate = ent-atiserene + diphosphate
- Ent-kaurene synthase 5, chloroplastic (EC 4.2.3.19), 1 protein: ent-copalyl diphosphate = ent-kaur-16-ene + diphosphate
- Isopimaradiene synthase (EC 4.2.3.-), 1 protein: (+)-copalyl diphosphate = isopimara-8(14),15-diene + diphosphate
- Terpene synthase 6, chloroplastic (EC 4.2.3.-), 1 protein
- Peregrinol diphosphate synthase CPS1, chloroplastic (EC 4.2.1.174), 1 protein: peregrinol diphosphate = (2E,6E,10E)-geranylgeranyl diphosphate + H2O
- ent-copalyl diphosphate synthase 2, chloroplastic (EC 4.2.-.-), 1 protein
- (+)-copalyl diphosphate synthase 3, chloroplastic (EC 5.5.1.12), 1 protein: (2E,6E,10E)-geranylgeranyl diphosphate = (+)-copalyl diphosphate
- 9,13-epoxylabda-14-ene synthase, chloroplastic (EC 4.2.3.189, 4.2.3.190, 4.2.3.131), 1 protein: peregrinol diphosphate = (13R)-9,13-epoxylabd-14-ene + diphosphate; (+)-copalyl diphosphate = miltiradiene + diphosphate; 8-hydroxycopalyl diphosphate = (13R)-manoyl oxide + diphosphate
- Ent-copalyl diphosphate synthase 2, chloroplastic (EC 5.5.1.13), 1 protein: (2E,6E,10E)-geranylgeranyl diphosphate = ent-copalyl diphosphate
- Ent-beyerene synthase KSL2, chloroplastic (EC 4.2.3.229, 4.2.3.19), 1 protein: ent-copalyl diphosphate = ent-beyerene + diphosphate; ent-copalyl diphosphate = ent-kaur-16-ene + diphosphate
- Ent-pimara-8(14),15-diene synthase (EC 4.2.3.30), 1 protein: ent-copalyl diphosphate = ent-pimara-8(14),15-diene + diphosphate
- Ent-kaurene synthase CPS/KS, chloroplastic (EC 4.2.3.19, 4.2.3.-, 4.2.3.229, 5.5.1.13, 4.2.3.103, 4.2.3.29), 1 protein: (2E,6E,10E)-geranylgeranyl diphosphate = ent-copalyl diphosphate; ent-copalyl diphosphate = ent-kaur-16-ene + diphosphate; ent-copalyl diphosphate = ent-beyerene + diphosphate; ent-copalyl diphosphate = ent-sandaracopimara-8(14),15-diene + diphosphate; ent-copalyl diphosphate = ent-isokaurene + diphosphate; ent-copalyl diphosphate + H2O = 16alpha-hydroxy-ent-kaurene + diphosphate
- (R)-axinyssene synthase (EC 4.2.3.209), 1 protein: (2E,6E,10E)-geranylgeranyl diphosphate = (R)-axinyssene + diphosphate
- Labd-13Z-ene-9,15,16-triol synthase, chloroplastic (EC 1.14.-.-), 1 protein: peregrinol + reduced [NADPH--hemoprotein reductase] + O2 = labd-13Z-ene-9,15,16-triol + oxidized [NADPH--hemoprotein reductase] + H2O + H(+)
- Peregrinol diphosphate synthase TPS1, chloroplastic (EC 4.2.1.174), 1 protein: peregrinol diphosphate = (2E,6E,10E)-geranylgeranyl diphosphate + H2O
- Class I diterpene synthase 2, chloroplastic (EC 4.2.3.-, 4.2.3.189), 1 protein: 9alpha-copalyl diphosphate + H2O = (13S)-vitexifolin A + diphosphate; peregrinol diphosphate = (13R)-9,13-epoxylabd-14-ene + diphosphate; peregrinol diphosphate + H2O = viteagnusin D + diphosphate
- Syn-copalyl diphosphate synthase TPS3, chloroplastic (EC 5.5.1.14), 1 protein: (2E,6E,10E)-geranylgeranyl diphosphate = 9alpha-copalyl diphosphate
- Kolavenyl diphosphate synthase TPS5, chloroplastic (EC 5.5.1.29), 1 protein: (2E,6E,10E)-geranylgeranyl diphosphate = (+)-kolavenyl diphosphate
- Class I diterpene synthase TPS6, chloroplastic (EC 4.2.3.-), 1 protein: peregrinol diphosphate = labd-13(16),14-diene-9-ol + diphosphate; 9alpha-copalyl diphosphate = syn-isopimara-7,15-diene + diphosphate
- Cytochrome P450 monooxygenase CYP512U6 (EC 1.-.-.-), 1 protein: ganoderate DM + reduced [NADPH--hemoprotein reductase] + O2 = hainanate A + oxidized [NADPH--hemoprotein reductase] + H2O + H(+); ganoderate TR + reduced [NADPH--hemoprotein reductase] + O2 = ganoderate Jc + oxidized [NADPH--hemoprotein reductase] + H2O + H(+)
- Ganoderic acid synthetase CYP5150L8 (EC 1.-.-.-), 1 protein: lanosterol + reduced [NADPH--hemoprotein reductase] + O2 = 26-hydroxylanosterol + oxidized [NADPH--hemoprotein reductase] + H2O + H(+); 26-hydroxylanosterol + reduced [NADPH--hemoprotein reductase] + O2 = 26-oxolanosterol + oxidized [NADPH--hemoprotein reductase] + 2 H2O + H(+); 26-oxolanosterol + reduced [NADPH--hemoprotein reductase] + O2 = 3beta-hydroxy-lanosta-8, 24-dien-26-oate + oxidized [NADPH--hemoprotein reductase] + H2O + 2 H(+)
- Cattleyene synthase (EC 4.2.3.225), 1 protein: (2E,6E,10E)-geranylgeranyl diphosphate = cattleyene + diphosphate
- (+)-delta-cadinene synthase isozyme A (EC 4.2.3.13), 1 protein: (2E,6E)-farnesyl diphosphate = (1S,8aR)-delta-cadinene + diphosphate
- (+)-delta-cadinene synthase isozyme C2 (EC 4.2.3.13), 1 protein: (2E,6E)-farnesyl diphosphate = (1S,8aR)-delta-cadinene + diphosphate
- (+)-delta-cadinene synthase isozyme XC14 (EC 4.2.3.13), 1 protein: (2E,6E)-farnesyl diphosphate = (1S,8aR)-delta-cadinene + diphosphate
- (+)-delta-cadinene synthase isozyme XC1 (EC 4.2.3.13), 1 protein: (2E,6E)-farnesyl diphosphate = (1S,8aR)-delta-cadinene + diphosphate
- (+)-delta-cadinene synthase (EC 4.2.3.13), 1 protein: (2E,6E)-farnesyl diphosphate = (1S,8aR)-delta-cadinene + diphosphate
- Delta-guaiene synthase 1 (EC 4.2.3.87, 4.2.3.93), 1 protein: (2E,6E)-farnesyl diphosphate = delta-guaiene + diphosphate; (2E,6E)-farnesyl diphosphate = alpha-guaiene + diphosphate
- Delta-guaiene synthase 2 (EC 4.2.3.87, 4.2.3.93), 1 protein: (2E,6E)-farnesyl diphosphate = delta-guaiene + diphosphate; (2E,6E)-farnesyl diphosphate = alpha-guaiene + diphosphate
- Delta-guaiene synthase 3 (EC 4.2.3.87, 4.2.3.93), 1 protein: (2E,6E)-farnesyl diphosphate = delta-guaiene + diphosphate; (2E,6E)-farnesyl diphosphate = alpha-guaiene + diphosphate
- Non-reducing polyketide synthase dpasA (EC 2.3.1.-), 1 protein
- Terpene cyclase dpasB (EC 4.2.3.-), 1 protein
- Polyprenyl transferase dpasC (EC 2.5.1.-), 1 protein
- Geranylgeranyl pyrophosphate synthase dpasD (EC 2.5.1.-, 2.5.1.1, 2.5.1.29, 2.5.1.10), 1 protein: isopentenyl diphosphate + dimethylallyl diphosphate = (2E)-geranyl diphosphate + diphosphate; isopentenyl diphosphate + (2E)-geranyl diphosphate = (2E,6E)-farnesyl diphosphate + diphosphate; isopentenyl diphosphate + (2E,6E)-farnesyl diphosphate = (2E,6E,10E)-geranylgeranyl diphosphate + diphosphate
- FAD-dependent monooxygenase dpasE (EC 1.-.-.-), 1 protein
- FAD-dependent oxidoreductase dpasF (EC 1.1.1.-), 1 protein
- Non-reducing polyketide synthase dpchA (EC 2.3.1.-), 1 protein
- Terpene cyclase dpchB (EC 4.2.3.-), 1 protein
- Polyprenyl transferase dpchC (EC 2.5.1.-), 1 protein
- Geranylgeranyl pyrophosphate synthase dpchD (EC 2.5.1.-, 2.5.1.1, 2.5.1.29, 2.5.1.10), 1 protein: isopentenyl diphosphate + dimethylallyl diphosphate = (2E)-geranyl diphosphate + diphosphate; isopentenyl diphosphate + (2E)-geranyl diphosphate = (2E,6E)-farnesyl diphosphate + diphosphate; isopentenyl diphosphate + (2E,6E)-farnesyl diphosphate = (2E,6E,10E)-geranylgeranyl diphosphate + diphosphate
- FAD-dependent monooxygenase dpchE (EC 1.-.-.-), 1 protein
- FAD-dependent oxidoreductase dpchF (EC 1.21.-.-), 1 protein
- Short chain dehydrogenase/reductase dpchG (EC 1.1.1.-), 1 protein
- Short chain dehydrogenase/reductase dpchH (EC 1.1.1.-), 1 protein
- Non-reducing polyketide synthase dpfgA (EC 2.3.1.-), 1 protein
- Terpene cyclase dpfgB (EC 4.2.3.-), 1 protein
- Polyprenyl transferase dpfgC (EC 2.5.1.-), 1 protein
- Geranylgeranyl pyrophosphate synthase dpfgD (EC 2.5.1.-, 2.5.1.1, 2.5.1.29, 2.5.1.10), 1 protein: isopentenyl diphosphate + dimethylallyl diphosphate = (2E)-geranyl diphosphate + diphosphate; isopentenyl diphosphate + (2E)-geranyl diphosphate = (2E,6E)-farnesyl diphosphate + diphosphate; isopentenyl diphosphate + (2E,6E)-farnesyl diphosphate = (2E,6E,10E)-geranylgeranyl diphosphate + diphosphate
- FAD-dependent monooxygenase dpfgE (EC 1.-.-.-), 1 protein
- Short chain dehydrogenase/reductase dpfgG (EC 1.1.1.-), 1 protein
- Short chain dehydrogenase/reductase dpfgH (EC 1.1.1.-), 1 protein
- O-methyltransferase dpfgI (EC 2.1.1.-), 1 protein
- Cytochrome P450 monooxygenase dpfgJ (EC 1.-.-.-), 1 protein
- S-adenosyl-L-methionine-dependent methyltransferase dpfgK (EC 2.1.1.-), 1 protein
- Polyprenyl transferase dpmaC (EC 2.5.1.-), 1 protein
- Non-reducing polyketide synthase dpmaA (EC 2.3.1.-), 1 protein
- Terpene cyclase dpmaB (EC 4.2.3.-), 1 protein
- Geranylgeranyl pyrophosphate synthase dpmaD (EC 2.5.1.-, 2.5.1.1, 2.5.1.29, 2.5.1.10), 1 protein: isopentenyl diphosphate + dimethylallyl diphosphate = (2E)-geranyl diphosphate + diphosphate; isopentenyl diphosphate + (2E)-geranyl diphosphate = (2E,6E)-farnesyl diphosphate + diphosphate; isopentenyl diphosphate + (2E,6E)-farnesyl diphosphate = (2E,6E,10E)-geranylgeranyl diphosphate + diphosphate
- FAD-dependent monooxygenase dpmaE (EC 1.-.-.-), 1 protein
- FAD-linked oxidoreductase dpmaF (EC 1.1.1.-), 1 protein
- Non-reducing polyketide synthase dpmpA (EC 2.3.1.-), 1 protein
- Terpene cyclase dpmpB (EC 4.2.3.-), 1 protein
- Polyprenyl transferase dpmpC (EC 2.5.1.-), 1 protein
- Geranylgeranyl pyrophosphate synthase dpmpD (EC 2.5.1.-, 2.5.1.1, 2.5.1.29, 2.5.1.10), 1 protein: isopentenyl diphosphate + dimethylallyl diphosphate = (2E)-geranyl diphosphate + diphosphate; isopentenyl diphosphate + (2E)-geranyl diphosphate = (2E,6E)-farnesyl diphosphate + diphosphate; isopentenyl diphosphate + (2E,6E)-farnesyl diphosphate = (2E,6E,10E)-geranylgeranyl diphosphate + diphosphate
- FAD-dependent monooxygenase dpmpE (EC 1.-.-.-), 1 protein
- Short chain dehydrogenase/reductase dpmpG (EC 1.1.1.-), 1 protein
- Short chain dehydrogenase/reductase dpmpH (EC 1.1.1.-), 1 protein
- O-methyltransferase dpmpI (EC 2.1.1.-), 1 protein
- Cytochrome P450 monooxygenase dpmpJ (EC 1.-.-.-), 1 protein
- Epi-cedrol synthase (EC 4.2.3.39), 1 protein: (2E,6E)-farnesyl diphosphate + H2O = epi-cedrol + diphosphate
- R-linalool synthase QH1, chloroplastic (EC 4.2.3.26), 1 protein: (2E)-geranyl diphosphate + H2O = (R)-linalool + diphosphate
- R-linalool synthase QH5, chloroplastic (EC 4.2.3.26), 1 protein: (2E)-geranyl diphosphate + H2O = (R)-linalool + diphosphate
- (-)-beta-pinene synthase, chloroplastic (EC 4.2.3.120), 1 protein: (2E)-geranyl diphosphate = (1S,5S)-beta-pinene + diphosphate
- 4-epi-cubebol synthase ((2E,6E)-farnesyl diphosphate cyclizing) (EC 4.2.3.170), 1 protein: (2E,6E)-farnesyl diphosphate + H2O = 4-epi-cubebol + diphosphate
- Enfumafungin synthase efuA (EC 5.4.99.-, 2.4.1.-), 1 protein
- Cytochrome P450 monooxygenase efuB (EC 1.-.-.-), 1 protein
- Acetyltransferase efuC (EC 2.3.1.-), 1 protein
- Dehydrogenase efuE (EC 1.-.-.-), 1 protein
- Cytochrome P450 monooxygenase efuG (EC 1.-.-.-), 1 protein
- Cytochrome P450 monooxygenase efuH (EC 1.-.-.-), 1 protein
- Hydroxylase/desaturase efuI (EC 1.-.-.-), 1 protein
- Reductase efuL (EC 1.-.-.-), 1 protein
- Non-reducing polyketide synthase esdpA (EC 2.3.1.-), 1 protein
- Terpene cyclase esdpB (EC 4.2.3.-), 1 protein
- Polyprenyl transferase esdpC (EC 2.5.1.-), 1 protein
- Geranylgeranyl pyrophosphate synthase esdpD (EC 2.5.1.-, 2.5.1.1, 2.5.1.29, 2.5.1.10), 1 protein: isopentenyl diphosphate + dimethylallyl diphosphate = (2E)-geranyl diphosphate + diphosphate; isopentenyl diphosphate + (2E)-geranyl diphosphate = (2E,6E)-farnesyl diphosphate + diphosphate; isopentenyl diphosphate + (2E,6E)-farnesyl diphosphate = (2E,6E,10E)-geranylgeranyl diphosphate + diphosphate
- FAD-dependent monooxygenase esdpE (EC 1.-.-.-), 1 protein
- Short-chain dehydrogenase/reductase esdpF (EC 1.1.1.-), 1 protein
- Cytochrome P450 monooxygenase esdpG (EC 1.-.-.-), 1 protein
- Cytochrome P450 monooxygenase esdpH (EC 1.-.-.-), 1 protein
- Cytochrome P450 monooxygenase esdpI (EC 1.-.-.-), 1 protein
- FAD-dependent monooxygenase eupB (EC 1.-.-.-), 1 protein
- 2-oxoglutarate-dependent dioxygenase eupC (EC 1.14.11.-), 1 protein
- Cytochrome P450 monooxygenase eupD (EC 1.-.-.-), 1 protein
- Alpha-humulene synthase eupE (EC 4.2.3.104), 1 protein: (2E,6E)-farnesyl diphosphate = alpha-humulene + diphosphate
- Putative hetero-Diels-Alderase (EC 5.5.-.-), 1 protein
- Short-chain dehydrogenase/reductase eupG (EC 1.1.1.-), 1 protein
- Flavin-dependent monooxygenase eupH (EC 1.14.-.-), 1 protein
- Bifunctional enzyme flvA (EC 4.4.1.-, 1.14.11.-), 1 protein: O-acetyl-L-homoserine + 3-methyl-2-oxobutanoate = (6S)-6-amino-3,3-dimethyl-2-oxoheptanedioate + acetate + H(+); (6S)-3,3-dimethylpiperidine-2,6-dicarboxylate + 2-oxoglutarate + AH2 + O2 + H(+) = (2S)-5,5-dimethylpiperidine-2-carboxylate + succinate + A + 2 CO2 + H2O
- NmrA-like family domain-containing oxidoreductase flvB (EC 1.-.-.-), 1 protein: (2S)-5,5-dimethyl-2,3,4,5-tetrahydropyridine-2,6-dicarboxylate + NADPH + 2 H(+) = (6S)-3,3-dimethylpiperidine-2,6-dicarboxylate + NADP(+); (2S)-5,5-dimethyl-2,3,4,5-tetrahydropyridine-2,6-dicarboxylate + NADH + 2 H(+) = (6S)-3,3-dimethylpiperidine-2,6-dicarboxylate + NAD(+)
- Cytochrome P450 monooxygenase flvC (EC 1.-.-.-), 1 protein: pre-flavunoidine + reduced [NADPH--hemoprotein reductase] + O2 = 10-hydroxy-pre-flavunoidine + oxidized [NADPH--hemoprotein reductase] + H2O + H(+)
- Cytochrome P450 monooxygenase flvD (EC 1.-.-.-), 1 protein: (1R,4R,5S)-acoradiene + 2 reduced [NADPH--hemoprotein reductase] + 2 O2 = 2,6,9-trimethyl-13-oxatetracyclo[6.3.1.1(6,9).0(1,5)]tridecane carbocation + 2 oxidized [NADPH--hemoprotein reductase] + 3 H2O + H(+)
- Terpene cyclase flvE (EC 4.2.3.-), 1 protein: (2E,6E)-farnesyl diphosphate = (1R,4R,5S)-acoradiene + diphosphate
- Terpene cyclase-like protein flvF (EC 4.2.3.-), 1 protein: N,N-dimethyl-cadaverine + 2,6,9-trimethyl-13-oxatetracyclo[6.3.1.1(6,9).0(1,5)]tridecane carbocation = pre-flavunoidine + H(+)
- Decarboxylase flvG (EC 4.1.1.-), 1 protein: N(6),N(6)-dimethyl-L-lysine + H(+) = N,N-dimethyl-cadaverine + CO2
- Methyltransferase flvH (EC 2.1.1.-), 1 protein: L-lysine + 2 S-adenosyl-L-methionine = N(6),N(6)-dimethyl-L-lysine + 2 S-adenosyl-L-homocysteine + 2 H(+)
- Nonribosomal peptide synthetase flvI (EC 6.2.1.-), 1 protein: (2S)-5,5-dimethylpiperidine-2-carboxylate + 10-hydroxy-pre-flavunoidine + ATP = flavunoidine + AMP + diphosphate + H(+)
- Fumagillin dodecapentaenoate synthase af370 (EC 2.3.1.-), 1 protein: holo-[polyketide synthase] + 5 malonyl-CoA + acetyl-CoA + 5 NADPH + 10 H(+) = dodecapentaneoyl-[polyketide synthase] + 5 CO2 + 5 NADP(+) + 6 CoA + 5 H2O
- Polyketide transferase af380 (EC 2.3.1.-), 1 protein: fumagillol + dodecapentaneoyl-[polyketide synthase] = prefumagillin + holo-[polyketide synthase]
- O-methyltransferase af390-400 (EC 2.1.1.387), 1 protein: 5-dehydro-6-demethoxy-6-hydroxyfumagillol + S-adenosyl-L-methionine = 5-dehydrofumagillol + S-adenosyl-L-homocysteine + H(+)
- Monooxygenase af470 (EC 1.13.1.-), 1 protein: prefumagillin + NADPH + 2 O2 = fumagillin + acetaldehyde + NADP(+) + H2O
- Dioxygenase af480 (EC 1.14.11.82), 1 protein: 5-dehydro-6-demethoxyfumagillol + 2-oxoglutarate + O2 = 5-dehydro-6-demethoxy-6-hydroxyfumagillol + succinate + CO2
- Stereoselective keto-reductase af490 (EC 1.1.1.437), 1 protein: fumagillol + NADP(+) = 5-dehydrofumagillol + NADPH + H(+)
- Multifunctional cytochrome P450 monooxygenase af510 (EC 1.14.14.184), 1 protein: (+)-exo-beta-bergamotene + 2 reduced [NADPH--hemoprotein reductase] + 3 O2 = 5-dehydro-6-demethoxyfumagillol + 2 oxidized [NADPH--hemoprotein reductase] + 3 H2O + 2 H(+)
- Fumagillin beta-trans-bergamotene synthase af520 (EC 4.2.3.211), 1 protein: (2E,6E)-farnesyl diphosphate = (+)-exo-beta-bergamotene + diphosphate
- Nicotinic acid-CoA ligase pyr1 (EC 6.2.1.-), 1 protein: nicotinate + ATP + CoA = nicotinyl-CoA + AMP + diphosphate
- Non-reducing polyketide synthase pyr2 (EC 2.3.1.-), 1 protein: nicotinyl-CoA + 2 malonyl-CoA + H(+) = 4-hydroxy-6-(pyridin-3-yl)-2H-pyran-2-one + 2 CO2 + 3 CoA
- Cytochrome P450 monooxygenase pyr3 (EC 1.-.-.-), 1 protein
- Terpene cyclase pyr4 (EC 4.2.3.-), 1 protein: 2-oxo-3-[(8S)-epoxy-(2E,6E)-farnesyl]-6-(pyridin-3-yl)-2H-pyran-4-olate + H(+) = deacetylpyripyropene E
- FAD-dependent monooxygenase pyr5 (EC 1.-.-.-), 1 protein: 4-hydroxy-3-[(2E,6E)-farnesyl]-6-(pyridin-3-yl)-2H-pyran-2-one + NADPH + O2 + H(+) = 2-oxo-3-[(8S)-epoxy-(2E,6E)-farnesyl]-6-(pyridin-3-yl)-2H-pyran-4-olate + NADP(+) + H2O
- Polyprenyl transferase pyr6 (EC 2.5.1.-), 1 protein: 4-hydroxy-6-(pyridin-3-yl)-2H-pyran-2-one + (2E,6E)-farnesyl diphosphate = 4-hydroxy-3-[(2E,6E)-farnesyl]-6-(pyridin-3-yl)-2H-pyran-2-one + diphosphate
- O-acetyltransferase pyr7 (EC 2.3.1.-), 1 protein
- Acetyltransferase pyr8 (EC 2.3.1.-), 1 protein
- Cytochrome P450 monooxygenase pyr9 (EC 1.-.-.-), 1 protein
- Non-reducing polyketide synthase spyA (EC 2.3.1.-), 1 protein: 2 malonyl-CoA + acetyl-CoA + 2 H(+) = triacetate lactone + 2 CO2 + 3 CoA
- Acetyltransferase spyB (EC 2.3.1.-), 1 protein: sartorypyrone F + acetyl-CoA = sartorypyrone G + CoA; sartorypyrone D + acetyl-CoA = sartorypyrone A + CoA
- FAD-dependent monooxygenase spyC (EC 1.-.-.-), 1 protein: (2E,6E,10E)-geranylgeranyl-triacetate lactone + AH2 + O2 = (S)-(2E,6E,10E)-epoxygeranylgeranyl-triacetate lactone + A + H2O
- Terpene cyclase spyD (EC 4.2.3.-), 1 protein: (S)-(2E,6E,10E)-epoxygeranylgeranyl-triacetate lactone = sartorypyrone F; (S)-(2E,6E,10E)-epoxygeranylgeranyl-triacetate lactone = sartorypyrone D
- Geranylgeranyl pyrophosphate synthase spyE (EC 2.5.1.-, 2.5.1.1, 2.5.1.29, 2.5.1.10), 1 protein: isopentenyl diphosphate + dimethylallyl diphosphate = (2E)-geranyl diphosphate + diphosphate; isopentenyl diphosphate + (2E)-geranyl diphosphate = (2E,6E)-farnesyl diphosphate + diphosphate; isopentenyl diphosphate + (2E,6E)-farnesyl diphosphate = (2E,6E,10E)-geranylgeranyl diphosphate + diphosphate
- Polyprenyl transferase spyF (EC 2.5.1.-), 1 protein: triacetate lactone + (2E,6E,10E)-geranylgeranyl diphosphate = (2E,6E,10E)-geranylgeranyl-triacetate lactone + diphosphate
- Terpene cyclase-glycosyl transferase fusion protein fsoA (EC 5.4.99.-, 2.4.1.-), 1 protein: (S)-2,3-epoxysqualene = isomotiol; isomotiol + UDP-alpha-D-glucose = 3-O-(beta-D-glucopyranosyl)-isomotiol + UDP + H(+); 2alpha-hydroxyisomotiol + UDP-alpha-D-glucose = 3-O-(beta-D-glucopyranosyl)-2alpha-hydroxyisomotiol + UDP + H(+)
- Cytochrome P450 monooxygenase fsoD (EC 1.-.-.-), 1 protein: isomotiol + reduced [NADPH--hemoprotein reductase] + O2 = 2alpha-hydroxyisomotiol + oxidized [NADPH--hemoprotein reductase] + H2O + H(+)
- Cytochrome P450 monooxygenase fsoE (EC 1.-.-.-), 1 protein: 3-O-(beta-D-glucopyranosyl)-isomotiol + 2 reduced [NADPH--hemoprotein reductase] + 2 O2 = 2-deacetoxyfuscoatroside + 2 oxidized [NADPH--hemoprotein reductase] + 2 H2O + 3 H(+); 3-O-(beta-D-glucopyranosyl)-2alpha-hydroxyisomotiol + 2 reduced [NADPH--hemoprotein reductase] + 2 O2 = 2-deacetylfuscoatroside + 2 oxidized [NADPH--hemoprotein reductase] + 2 H2O + 3 H(+); 3-O-(beta-D-glucopyranosyl)-2alpha-acetoxyisomotiol + 2 reduced [NADPH--hemoprotein reductase] + 2 O2 = fuscoatroside + 2 oxidized [NADPH--hemoprotein reductase] + 2 H2O + 3 H(+); isomotiol + reduced [NADPH--hemoprotein reductase] + O2 = 19beta-hydroxyisomotiol + oxidized [NADPH--hemoprotein reductase] + H2O + H(+); 2alpha-hydroxyisomotiol + reduced [NADPH--hemoprotein reductase] + O2 = 2alpha,19beta-dihydroxyisomotiol + oxidized [NADPH--hemoprotein reductase] + H2O + H(+); 2alpha,19beta-dihydroxyisomotiol + reduced [NADPH--hemoprotein reductase] + O2 = 2alpha-hydroxyismotiol-19-one + oxidized [NADPH--hemoprotein reductase] + 2 H2O + H(+); 2alpha-hydroxyismotiol-19-one + 2 reduced [NADPH--hemoprotein reductase] + O2 = 2-deacetyl,3-deglucopyranosyl-fuscoatroside + 2 oxidized [NADPH--hemoprotein reductase] + H2O + 3 H(+)
- Acetyltransferase fsoF (EC 2.3.1.-), 1 protein: 3-O-(beta-D-glucopyranosyl)-2alpha-hydroxyisomotiol + acetyl-CoA = 3-O-(beta-D-glucopyranosyl)-2alpha-acetoxyisomotiol + CoA; 2-deacetylfuscoatroside + acetyl-CoA = fuscoatroside + CoA
- Bifunctional terpene synthase FUP1 (EC 4.2.3.-, 2.5.1.29), 1 protein: isopentenyl diphosphate + (2E,6E)-farnesyl diphosphate = (2E,6E,10E)-geranylgeranyl diphosphate + diphosphate
- Cytochrome P450 monooxygenase FUP3 (EC 1.-.-.-), 1 protein
- FAD-dependent monooxygenase FUP4 (EC 1.-.-.-), 1 protein
- Acetyltransferase FUP5 (EC 2.3.1.-), 1 protein
- Germacrene A synthase short form (EC 4.2.3.23), 1 protein: (2E,6E)-farnesyl diphosphate = (+)-(R)-germacrene A + diphosphate
- Germacrene A synthase long form (EC 4.2.3.23), 1 protein: (2E,6E)-farnesyl diphosphate = (+)-(R)-germacrene A + diphosphate
- (-)-gamma-cadinene synthase ((2Z,6E)-farnesyl diphosphate cyclizing) (EC 4.2.3.62), 1 protein: (2Z,6E)-farnesyl diphosphate = (-)-gamma-cadinene + diphosphate
- (+)-caryolan-1-ol synthase (EC 4.2.1.138, 4.2.3.89), 1 protein: (2E,6E)-farnesyl diphosphate = (+)-(E)-beta-caryophyllene + diphosphate; (+)-(E)-beta-caryophyllene + H2O = (+)-caryolan-1-ol
- (+)-(1(10)E,4E,6S,7R)-germacradien-6-ol synthase (EC 4.2.3.166), 1 protein: (2E,6E)-farnesyl diphosphate + H2O = (+)-(1(10)E,4E,6S,7R)-germacradien-6-ol + diphosphate
- Geranylfarnesyl diphosphate synthase, chloroplastic (EC 2.5.1.81), 1 protein: isopentenyl diphosphate + (2E,6E,10E)-geranylgeranyl diphosphate = (2E,6E,10E,14E)-geranylfarnesyl diphosphate + diphosphate; 2 isopentenyl diphosphate + (2E,6E)-farnesyl diphosphate = (2E,6E,10E,14E)-geranylfarnesyl diphosphate + 2 diphosphate; 3 isopentenyl diphosphate + (2E)-geranyl diphosphate = (2E,6E,10E,14E)-geranylfarnesyl diphosphate + 3 diphosphate; 4 isopentenyl diphosphate + dimethylallyl diphosphate = (2E,6E,10E,14E)-geranylfarnesyl diphosphate + 4 diphosphate
- Linalool synthase Tps-5042L13, chloroplastic (EC 4.2.3.-), 1 protein: (2E)-geranyl diphosphate + H2O = linalool + diphosphate
- Geraniol synthase Tps-5073G30, chloroplastic (EC 3.1.7.11), 1 protein: (2E)-geranyl diphosphate + H2O = (2E)-geraniol + diphosphate
- Linalool synthase Tps-5073L4, chloroplastic (EC 4.2.3.-), 1 protein: (2E)-geranyl diphosphate + H2O = linalool + diphosphate
- Geraniol synthase Tps-5031G8, chloroplastic (EC 3.1.7.11), 1 protein: (2E)-geranyl diphosphate + H2O = (2E)-geraniol + diphosphate
- Linalool synthase Tps-5031L19, chloroplastic (EC 4.2.3.-), 1 protein: (2E)-geranyl diphosphate + H2O = linalool + diphosphate
- Non-reducing polyketide synthase gsfA (EC 2.3.1.-), 1 protein: 6 malonyl-CoA + acetyl-CoA + 4 H(+) = 2-(2,4-dihydroxy-6-oxidobenzoyl)-5-hydroxy-3-methylbenzenolate + 6 CO2 + 7 CoA + H2O
- O-methyltransferase gsfB (EC 2.1.1.-), 1 protein: 2-(2,4-dihydroxy-6-oxidobenzoyl)-5-hydroxy-3-methylbenzenolate + S-adenosyl-L-methionine = griseophenone D + S-adenosyl-L-homocysteine + H(+)
- O-methyltransferase gsfC (EC 2.1.1.-), 1 protein: griseophenone D + S-adenosyl-L-methionine = griseophenone C + S-adenosyl-L-homocysteine
- O-methyltransferase gsfD (EC 2.1.1.-), 1 protein: desmethyl-dehydrogriseofulvin + S-adenosyl-L-methionine = dehydrogriseofulvin + S-adenosyl-L-homocysteine + H(+)
- Short chain dehydrogenase gsfE (EC 1.-.-.-), 1 protein: dehydrogriseofulvin + NADPH + H(+) = griseofulvin + NADP(+)
- Cytochrome P450 monooxygenase gsfF (EC 1.-.-.-), 1 protein: griseophenone B + reduced [NADPH--hemoprotein reductase] + O2 + H(+) = desmethyl-dehydrogriseofulvin + oxidized [NADPH--hemoprotein reductase] + 2 H2O
- Flavin-dependent halogenase gsfI (EC 1.14.14.-), 1 protein: griseophenone C + FADH2 + chloride + O2 = griseophenone B + FAD + 2 H2O + H(+)

Pathway: terpenoid biosynthesis (secondary metabolite biosynthesis). (part 3 of 4)
